ghsra (ZFIN:ZDB-GENE-070912-238)
Organism: Danio rerio
Type: Gene Ontology causal activity model

Other statements:
- ghsra (located in cytoplasm) [direct assay: PMID 24928276]
- ghsra (located in perinuclear region of cytoplasm) [direct assay: PMID 24928276]
- ghsra (located in plasma membrane) [direct assay: PMID 24928276]